ferredoxin:thioredoxin reductase
EC 1.8.7.2
Class: Oxidoreductases > Acting on a sulfur group of donors > With an iron-sulfur protein as acceptor
Systematic name: ferredoxin:thioredoxin disulfide oxidoreductase

[Reaction]
  2 reduced ferredoxin + thioredoxin disulfide + 2 H+ = 2 oxidized ferredoxin + thioredoxin

[Reactions in KEGG]
  2 Reduced ferredoxin + Thioredoxin disulfide + 2 H+ <=> 2 Oxidized ferredoxin + Thioredoxin (R09502)

[Substrates]
  reduced ferredoxin; thioredoxin disulfide; H+

[Products]
  oxidized ferredoxin; thioredoxin

[Comment]
  The enzyme contains a [4Fe-4S] cluster and internal disulfide. It forms a mixed disulfide with thioredoxin on one side, and docks ferredoxin on the other side, enabling two one-electron transfers. The reduced thioredoxins generated by the enzyme activate the Calvin cycle enzymes EC 3.1.3.11 (fructose-bisphosphatase), EC 3.1.3.37 (sedoheptulose-bisphosphatase) and EC 2.7.1.19 (phosphoribulokinase) as well as other chloroplast enzymes by disulfide reduction.

[Orthologs]
  ferredoxin-thioredoxin reductase catalytic chain (FTRC, K17892): Arabidopsis AT2G04700

[History]
  EC 1.8.7.2 created 2010, modified 2023

[References]
  Buchanan BB. Regulation of CO2 assimilation in oxygenic photosynthesis: the ferredoxin/thioredoxin system. Perspective on its discovery, present status, and  future development. Arch Biochem Biophys 288:1-9 (1991) PMID:1910303
  Chow LP et al. Amino acid sequence of spinach ferredoxin:thioredoxin reductase catalytic subunit and identification of thiol groups constituting a redox-active disulfide and a [4Fe-4S] cluster. Eur J Biochem 231:149-56 (1995) PMID:7628465
  Staples CR et al. The function and properties of the iron-sulfur center in spinach ferredoxin: thioredoxin reductase: a new biological role for iron-sulfur clusters. Biochemistry 35:11425-34 (1996) PMID:8784198
